Model showing the role of iRhom2 as a positive regulator of PM2.5-induced renal injury
iRhom2 loss alleviates renal injury in long-term PM2.5-exposed mice by suppression of inflammation and oxidative stress. Ge Chenxu, et al. Redox Biol. 2018 Oct;19:147-157. PMC6118040, F8

Model showing the role of iRhom2 as a positive regulator of PM2.5-induced renal injury. iRhom2 played an essential role in regulating the progression of renal injury in PM2.5-exposed mice, most likely through activating TACE/TNFRs and IκBα/NF-κB signaling pathways to promote inflammation. In addition, iRhom2 inactivated HO-1/Nrf-2 pathway, whereas activated JNK expression to enhance oxidative stress, thus exacerbating renal injury.

Candidate Homo sapiens genes, from OCR of the figure and alias matching: ADAM17, HMOX1, NFKB1, MAPK14, MAPK1, MAPK3, NFKBIA, MAPK11, MAPK9, MAPK10, MAPK8, RHBDF2, MAPK13, MAPK12
